Sub-network of cell cycle pathway regulated by C1orf132 and TMPO-AS1
Differential expression analysis at the individual level reveals a lncRNA prognostic signature for lung adenocarcinoma. Fuduan Peng, et al. Mol Cancer. 2017;16:98. PMC5461634, Fig. 3

Sub-network of cell cycle pathway regulated by C1orf132 and TMPO-AS1. a The triangles represent lncRNAs. The circles represent the cell cycle pathway genes. Nodes with red and green color represent that the genes or lncRNAs were up-regulated and down-regulated in high-risk LUAD patients compared with low-risk LUAD patients. The gray circles represent the genes that directly interact with differentially expressed genes in the cell cycle pathway, which are marked by gray lines. The orange lines represent the significantly co-expressed relationships between lncRNAs and differentially expressed genes. b Expression correlation between C1orf132 and CCND3. c Expression correlation between C1orf132 and RBL2. The P values were calculated using Pearson Correlation test in (b) and (c)

Text mining of the figure suggests these Homo sapiens genes: CDKN2C, GSK3B, E2F5, TFDP1, CDKN2B, E2F4, CDKN2A, CCND1, PCNA, CCND3, CDKN1C, RBL2, MYC, MCM3, RBL1, CDK6, MCM5, CDK4, TFDP2, CDKN2D, CCND2, CDKN1A, CCNE2, MCM6, SKP2, CCNA1, ORC2, CDKN1B, E2F1, CDK2, CDC45, CDC6, ORC5, CCNE1, E2F3, ATR, CCNA2, MCM2, RB1, CDC25B, DBF4, WEE2, E2F2, ORC3, CDC25A, CHEK1, CDC7, MCM4, TMPO-AS1, CCNH, CHEK2, CCNB3, SMC1A, CDK7, CDC20, STAG1, CCNB2, PTTG2, WEE1, SMC1B, TTK, ANAPC2, SFN, ESPL1, MAD1L1, STAG2, GADD45A, RAD21, ANAPC1, CCNB1, SMC3, CDC26, GADD45B, MAD2L1, ANAPC10, GADD45G
